Mrps11 (MGI:MGI:1915244)
GO-CAM causal activity model. Organism: Mus musculus.

Other statements:
- Mrps11 (located in mitochondrion (part of brain)) [high throughput direct assay: PMID 14651853]
- Mrps11 (located in mitochondrion (part of liver)) [high throughput direct assay: PMID 14651853]
- Mrps11 (located in mitochondrion (part of metanephros)) [high throughput direct assay: PMID 14651853]
- Mrps11 (located in mitochondrion) [high throughput direct assay: PMID 18614015]
- Mrps11 (part of mitochondrial small ribosomal subunit) [sequence orthology: PMID 21531335]